Pathway figure: Arginine-vasopressin (AVP) signal transduction pathway in the collecting duct
Paper: Tolvaptan: A Novel Diuretic in Heart Failure Management. Hilman Zulkifli Amin, et al. J Tehran Heart Cent. 2016 Jan 13;11(1):1-5. PMC4939249, Figure 2
Automatic matches of the figure's words to Homo sapiens gene names (unchecked): GNAL, AVPR2, PRKACB, PRKACG, PRKAR1A, GNAS, PRKACA, PRKAR2A, AVP, PRKAR2B, AQP2, PRKAR1B

Caption: Arginine-vasopressin (AVP) signal transduction pathway in the collecting duct. Vasopressin binds to the V2 receptor on the basolateral surface of the principal cells of the collecting duct of the kidney. The receptor couples to Gs (a heterotrimeric GTP-binding protein), which then binds to adenylate cyclase and increases cyclic adenosine monophosphate (cAMP) production. Protein kinase A (PKA) is a multimeric protein. When activated by cAMP, it phosphorylates the acuaporin-2 (AQP-2) molecule, where it is delivered via cytoplasmic vesicles to the apical surface of the collecting duct. The water channels then allow a single file of water molecules to traverse the apical membrane in response to the osmotic gradient where they are returned to the circulation. (Adapted from Sanghi P, Uretsky BF, Schwarz ER. Vasopressin antagonism: a future treatment option in heart failure.Eur Heart J. 2005; 26:538-43, by permission of Oxford University Press.)
